Isopentenyl diphosphate biosynthesis via DXP pathway in Ureaplasma parvum serovar 3 (strain ATCC 700970)

Class: Isoprenoid biosynthesis

Sub-pathway: isopentenyl diphosphate from 1-deoxy-D-xylulose 5-phosphate
Step 3 of 6: 4-diphosphocytidyl-2-C-methyl-D-erythritol kinase, gene ispE (UU600), UniProt Q9PPN9, EC 2.7.1.148
  4-CDP-2-C-methyl-D-erythritol + ATP = 4-CDP-2-C-methyl-D-erythritol 2-phosphate + ADP + H(+) [RHEA:18437]
  Evidence for the pathway: by sequence model
